Glutathione biosynthesis in Janthinobacterium sp. (strain Marseille) (Minibacterium massiliensis)

Class: Sulfur metabolism

Sub-pathway: glutathione from L-cysteine and L-glutamate
Step 1 of 2: Glutamate--cysteine ligase, gene gshA (mma_1166), UniProt A6SX59, EC 6.3.2.2
  L-cysteine + L-glutamate + ATP = gamma-L-glutamyl-L-cysteine + ADP + phosphate + H(+) [RHEA:13285]
  Evidence for the pathway: by sequence model
